Organism: Nakamurella multipartita DSM 44233
Source: RegPrecise 3
Regulator type: Transcription factor
Size: 12 genes in 5 operons
Method: comparative genomics reconstruction; positions are relative to the first gene's start codon

Regulated operons:
- lldD. Sites: TGTGGCCTGACCACC at -78 (score 5); TATGGTCAGACCACA at -63 (score 5.8). Genes: lldD (Namu_5297): L-lactate dehydrogenase (EC 1.1.2.3).
- Noca_0644. Site: TTTGGTCTTACCATA at -174 (score 5.3). Genes: Noca_0644 (Namu_1036): Putative transcriptional regulator, LysR family.
- Namu_5224. Site: TTTGGTCTGACCAAA at -126 (score 6). Genes: Namu_5224: GntR domain protein.
- Noca_0644-lldP-lldE-lldF-lldG. Site: CTTGGTCAGACCACA at -345 (score 5.5). Genes: Noca_0644 (Namu_3565): Putative transcriptional regulator, LysR family; lldP (Namu_3564): L-lactate permease; lldE (Namu_3563): L-lactate dehydrogenase, Fe-S oxidoreductase subunit LldE; lldF (Namu_3562): L-lactate dehydrogenase, Iron-sulfur cluster-binding subunit LldF; lldG (Namu_3561): L-lactate dehydrogenase, subunit LldG.
- lldP-lldE-lldF-lldG. Site: TTTGGTCAGACCAAA at -53 (score 6). Genes: lldP (Namu_5225): L-lactate permease; lldE (Namu_5226): L-lactate dehydrogenase, Fe-S oxidoreductase subunit LldE; lldF (Namu_5227): L-lactate dehydrogenase, Iron-sulfur cluster-binding subunit LldF; lldG (Namu_5228): L-lactate dehydrogenase, subunit LldG.

Regulon: LldR regulon
Biological process: Lactate utilization
Effector: L-lactate
Regulator family: GntR/Others
Regulator locus tag: Namu_5224
Regulog: LldR - Frankineae/Propionibacterineae/Pseudonocardiaceae
